Organism: Homo sapiens

Receptors in cell-cell communication lists:
1. KIR2DL1 (Killer cell immunoglobulin-like receptor 2DL1): listed by CellChatDB (via LIANA), CellChatDB v2, CellPhoneDB (via LIANA), CellPhoneDB v5, CellTalkDB, Cellinker (via LIANA), ConnectomeDB2025, ICELLNET (via LIANA), ICELLNET v2, LIANA consensus, LRdb, NicheNet v1, NicheNet v2, OmniPath ligrecextra, Ramilowski 2015, connectomeDB2020, iTALK; MHC-I signalling; cell-cell contact; Signaling by HLA; ligand-receptor; Checkpoint: KIR; plasma membrane ligand; literature supported; stimulation; PMID 28484462, 11955593, 15580655, 15607823, 10429675, 9378975, 11323700, 10820396, 11163076, 12794140, 11009104, 12454284, 9686591, 9768753, 28352266, 16141329, 19858347, 28546555, 18624290, 31519864, 12853576
2. KIR2DL3 (Killer cell immunoglobulin-like receptor 2DL3): listed by CellChatDB (via LIANA), CellChatDB v2, CellPhoneDB (via LIANA), CellPhoneDB v5, CellTalkDB, Cellinker (via LIANA), ConnectomeDB2025, ICELLNET (via LIANA), ICELLNET v2, LIANA consensus, LRdb, NicheNet v1, NicheNet v2, OmniPath ligrecextra, Ramilowski 2015, connectomeDB2020, iTALK; MHC-I signalling; cell-cell contact; Signaling by HLA; ligand-receptor; Checkpoint: KIR; plasma membrane ligand; literature supported; stimulation; PMID 28484462, 11955593, 15580655, 15607823, 8692965, 9768753, 10497191, 28352266, 7650491, 9464792, 19858347, 16189514, 31210416, 18322206, 33846289
3. KIR2DS4 (Killer cell immunoglobulin-like receptor 2DS4): listed by CellChatDB (via LIANA), CellChatDB v2, Cellinker (via LIANA), ConnectomeDB2025, ICELLNET v2, LIANA consensus, LRdb, NicheNet v1, NicheNet v2, OmniPath ligrecextra, Ramilowski 2015, connectomeDB2020, iTALK; MHC-I signalling; cell-cell contact; HLA recognition: KIR; plasma membrane ligand; literature supported; stimulation; PMID 28484462, 31138701, 27455421, 15265913, 9521070, 19858347, 31210416
4. LILRB1 (Leukocyte immunoglobulin-like receptor subfamily B member 1): listed by CellTalkDB, Cellinker (via LIANA), ConnectomeDB2025, ICELLNET (via LIANA), ICELLNET v2, LIANA consensus, LRdb, NicheNet v2, OmniPath ligrecextra, Ramilowski 2015, connectomeDB2020, iTALK; HLA recognition; plasma membrane ligand; literature supported; PMID 9285411, 9382880, 12853576, 21270408, 16189514, 24018270
5. LILRB2 (Leukocyte immunoglobulin-like receptor subfamily B member 2): listed by CellTalkDB, ConnectomeDB2025, ICELLNET v2, LIANA consensus, LRdb, NicheNet v2, OmniPath ligrecextra, Ramilowski 2015, connectomeDB2020, iTALK; plasma membrane ligand; literature supported; PMID 12853576, 21270408, 17056715, 24018270
6. KIR2DL2 (Killer cell immunoglobulin-like receptor 2DL2): listed by CellChatDB (via LIANA), CellChatDB v2, Cellinker (via LIANA), ConnectomeDB2025, ICELLNET (via LIANA), ICELLNET v2, LIANA consensus, NicheNet v2; MHC-I signalling; cell-cell contact; Checkpoint: KIR; PMID 28484462, 11955593, 15580655, 28352266
7. LILRA3 (Leukocyte immunoglobulin-like receptor subfamily A member 3): listed by Cellinker (via LIANA), LIANA consensus, LRdb, NicheNet v2, OmniPath ligrecextra, Ramilowski 2015, connectomeDB2020, iTALK; plasma membrane ligand; literature supported; PMID 21270408
8. KIR2DS1 (Killer cell immunoglobulin-like receptor 2DS1): listed by CellChatDB (via LIANA), CellChatDB v2, Cellinker (via LIANA), ConnectomeDB2025, ICELLNET v2, LIANA consensus, NicheNet v2; MHC-I signalling; cell-cell contact; HLA recognition: KIR; PMID 28484462, 28546555, 7650491, 9464792
9. KIR3DL1 (Killer cell immunoglobulin-like receptor 3DL1): listed by CellTalkDB, LIANA consensus, LRdb, OmniPath ligrecextra, Ramilowski 2015, iTALK; putative; stimulation; PMID 32196115
10. CD3D (T-cell surface glycoprotein CD3 delta chain): listed by CellTalkDB, LRdb, OmniPath ligrecextra, Ramilowski 2015, iTALK; putative; PMID 31848223
11. CD3G (T-cell surface glycoprotein CD3 gamma chain): listed by CellTalkDB, LRdb, OmniPath ligrecextra, Ramilowski 2015, iTALK; putative; PMID 31848223
12. CD8A (T-cell surface glycoprotein CD8 alpha chain): listed by CellChatDB (via LIANA), CellChatDB v2, ConnectomeDB2025, LIANA consensus, OmniPath ligrecextra; MHC-I signalling; cell-cell contact; KEGG: hsa04514; stimulation; PMID 10809759, 12853576, 12899833
13. NOTCH4 (Neurogenic locus notch homolog protein 4): listed by CellTalkDB, LRdb, OmniPath ligrecextra, Ramilowski 2015, iTALK; putative; PMID 32196115
14. CD8B (T-cell surface glycoprotein CD8 beta chain): listed by CellChatDB (via LIANA), CellChatDB v2, LIANA consensus, OmniPath ligrecextra; MHC-I signalling; cell-cell contact; KEGG: hsa04514; stimulation
15. CD8B2 (T-cell surface glycoprotein CD8 beta-2 chain): listed by CellChatDB (via LIANA), CellChatDB v2, LIANA consensus, OmniPath ligrecextra; MHC-I signalling; cell-cell contact; KEGG: hsa04514
16. DDR1 (Epithelial discoidin domain-containing receptor 1): listed by LRdb, OmniPath ligrecextra, Ramilowski 2015, iTALK; putative
17. LILRA1 (Leukocyte immunoglobulin-like receptor subfamily A member 1): listed by CellTalkDB, Cellinker (via LIANA), ConnectomeDB2025, LIANA consensus; PMID 21270408
18. SLC9C2 (Sodium/hydrogen exchanger 11): listed by LRdb, OmniPath ligrecextra, Ramilowski 2015, iTALK; putative
19. KIR3DL3 (Killer cell immunoglobulin-like receptor 3DL3): listed by CellChatDB (via LIANA), CellChatDB v2, LIANA consensus; MHC-I signalling; cell-cell contact; PMID 28484462
20. CD160 (CD160 antigen): listed by ConnectomeDB2025, ICELLNET v2; HLA recognition; PMID 12486241
21. KIR2DS2 (Killer cell immunoglobulin-like receptor 2DS2): listed by Cellinker (via LIANA), ICELLNET v2; HLA recognition: KIR; PMID 28916719
22. CD53 (Leukocyte surface antigen CD53): listed by Cellinker (via LIANA)
23. CD81 (CD81 antigen): listed by Cellinker (via LIANA)
24. KIR2DL5A (Killer cell immunoglobulin-like receptor 2DL5A): listed by Cellinker (via LIANA)
25. KIR2DS5 (Killer cell immunoglobulin-like receptor 2DS5): listed by Cellinker (via LIANA)

Ligand: HLA-C
Protein name: HLA class I histocompatibility antigen, C alpha chain